# ZBTB8B (zinc finger and BTB domain containing 8B)

Organism: Homo sapiens
Source: CollecTRI
Content: signed transcription factor to target gene interactions collected from curated and text-mined resources

Repressed targets (1):
- CDKN1A (cyclin dependent kinase inhibitor 1A): ExTRI, NTNU curated; PMID 23329847
